Reaction: adenosine 3',5'-bisphosphate + H(+) + phenyl sulfate = 3'-phosphoadenylyl sulfate + phenol
Mass and charge balanced.

The same reaction in each source database:
- KEGG: 3'-Phosphoadenylyl sulfate + Phenol <=> Adenosine 3',5'-bisphosphate + Aryl sulfate
- ModelSEED: 3-phosphoadenylylsulfate + Phenol = Adenosine 3-5-bisphosphate + H+ + Arylsulfate

Names: 3'-phosphoadenylylsulfate:phenol sulfotransferase; 3'-Phosphoadenylylsulfate:phenol sulfotransferase; R01242; aryl sulfotransferase
EC numbers: 2.8.2.1 (aryl sulfotransferase)
Source identifiers: KEGG R01242, ModelSEED rxn05946
MetaNetX MNXR106881
